Pathway figure: Interleukin 6 (IL-6) receptor-mediated signaling pathway and an IL-6 inhibitor, the humanized anti-IL-6 receptor antibody tocilizumab
Paper: Interleukin (IL-6) Immunotherapy. Toshio Tanaka, et al. Cold Spring Harb Perspect Biol. 2018 Aug;10(8):a028456. PMC6071487, F2
Text mining of the figure suggests these Homo sapiens genes: SOCS1, CD5, STAT3, SOCS3

Caption: Interleukin 6 (IL-6) receptor-mediated signaling pathway and an IL-6 inhibitor, the humanized anti-IL-6 receptor antibody tocilizumab. IL-6 binds to soluble and transmembrane IL-6R and the resultant complex induces homodimerization of gp130, leading to activation of Janus kinase (JAK)1, JAK2, and tyrosine kinase 2 (TYK2). JAKs, in turn, phosphorylate cytoplasmic tyrosine-based motifs of gp130, followed by attracting Src homology 2 (SH2)-containing molecules SH2 domain-containing protein-tyrosine phosphatase 2 (SHP2) to YXXV, signal transducers and activators of transcription (STAT)3 to YXXQ, or STAT1 to YXPQ (Y, tyrosine; V, valine; Q, glutamine; P, proline; X, any amino acid), which results in a downstream signal. Of the negative feedback molecules in cytoplasm, negative feedback molecules, suppressor of cytokine signaling (SOCS)1 binds to and inhibits JAK, whereas SOCS3 binds to gp130 and inhibits STAT3 activation. A humanized anti-IL-6 receptor (IL-6R) antibody, tocilizumab, blocks the IL-6-mediated signaling pathway by inhibiting IL-6 binding to both the soluble and transmembrane form of IL-6Rs. IL-6 can also bind to CD5 with low affinity, which leads to STAT3 activation. MAPKs, Mitogen-activated protein kinases.
